NifB (cpd37213) in ModelSEED biochemistry

formula C6H12N2O2R4S2, charge 2; SMILES *[NH2+][C@@H](CS)C(=O)**[NH2+][C@@H](CS)C(*)=O

Synonyms: a NifB protein

MetaCyc NifB

Formed in:
- NifB-with-L-cluster + NifEN <=> H+ + NifEN-L-clutser + NifB (rxn46909)
Consumed in:
- 2 4Fe-4S + NifB <=> H+ + NifB-with-K-cluster (rxn44593)